Inhibition, Ether-a-go-go (ERG) voltage-gated potassium channel
Key event 593, AOP-Wiki

Level of organisation: Molecular
Component: process potassium channel inhibitor activity (GO:0019870), object potassium voltage-gated channel subfamily H member 2 (human) (PR:Q12809), action decreased
Downstream events: Decreased, Sodium conductance 1; Prolongation of Action Potential Duration

Part of:
- Ether-a-go-go (ERG) voltage-gated potassium channel inhibition leading to reduced survival (AOP 95, as molecular initiating event)
- Inhibition, Ether-a-go-go (ERG) Voltage-Gated Potassium Channel leading to heart failure (AOP 555, as molecular initiating event)

How it works:
In cardiomyocytes, electical depolarization occurs upon the opening of voltage-gated sodium channels (Nav1.5) and the rapid influx of sodium ions. This influx causes the upstroke of the action potential (phase 0 in a human EKG). NaV channels turn off rapidly, but the depolarization causes Ca and K channels to open. Calcium channels (Cav1.2) open and allow maintenance of depolarization. Ca2+ entry also triggers contraction of the heart muscle. Repolarization begins as potassium channels open and allow K+ out of cell, balancing out the Ca2+ influx to create the plateau of the action potential (phase 2). Potassium channels terminate the action potential and return the cell to rest (phases 3 and 4). The ether a go-go gene (ERG;KCNH2) encodes for one of the ion channel proteins (the 'rapid' delayed rectifier current (IKr)) that conducts potassium (K+) ions out of the muscle cells. This current is critical in correctly timing the return to the resting state (repolarization) of the cell membrane during the cardiac action potential (Sanguinetti and Tristani-Firouzi, 2006). In other species,such as zebrafish, other ion channels may be absent (Alday et al., 2014), but the ERG channel is likely highly conserved.
In humans, the ERG potassium channel's pore is composed of 4 identical alpha subunits. Each subunit consists of 6 transmembrane alpha helices, numbered S1-S6, a pore helix situated between S5 and S6, and cytoplasmically located N- and C-termini. Arginine or lysine amino acids present in the S4 helix likely acts as the voltage-sensitive sensor. Between the S5 and S6 helices, there is an extracellular loop (known as 'the turret') and 'the pore loop', which begins and ends extracellularly but loops into the plasma membrane; the four subunit pore loops form the selectivity filter inside the pore.
The relatively large inner vestibule of the ERG channel permits binding of many pharmaceutical agents of diverse structure and function. The more common drugs which can result in ERG block include antiarrhythmics (especially Class 1A and Class III), anti-psychotic agents, and certain antibiotics (including quinolones and macrolides). Binding of the ERG channel and subsequent inhibition of the Ikr can result in prolonged QT syndrome, Torsade de Points or bradycardia.

How it is measured or detected:
Generally, inhibition is mmeasured using patch clamp electrophysiology. There is also a commercially available hERG fluorescence polarization kit. ToxCast assay NVS_IC_hKhERGCh also measures human ERG (hERG) inhibition.

Taxonomic applicability:
ERG mRNA has been identified in the hearts of guinea pig, rabbit, human, dog, and rat species. In rat, erg transcript was also found in the brain, retina, thymus, adrenal gland, skeletal muscle, lung, and cornea. In isolated rat ventricular myocytes, an E-4031–sensitive current was observed, which is consistent with the presence of IKr (Wymore et al., 1997).

References:
Sanguinetti, M. C. and M. Tristani-Firouzi (2006). "hERG potassium channels and cardiac arrhythmia." Nature 440(7083): 463-469.
Wymore, R. S., et al. (1997). "Tissue and Species Distribution of mRNA for the ikr-like K+ Channel, ERG." Circ Res 80(2): 261-268.